enabled by OST2 Scer
GO-CAM causal activity model. Organism: Saccharomyces cerevisiae S288C.

Activities:
1. activity of OST2 [no data found: GO_REF:0000015]

Gene products: OST2